OptFlux repository model AraGEM: gamma-Hexachlorocyclohexane degradation
Organism: Arabidopsis thaliana
4 reactions and 74 genes.

- 4-Nitrocatechol + Oxygen_c + 3 H+_c → Benzene-1,2,4-triol + Nitrite_c + H2O_c in the cytosol. cytochrome P450, putative (EC 1.14.-.-), encoded by CYP78A8 [AT1G01190] or CYP86A4 [AT1G01600] or CYP77B1 [AT1G11600] or CYP71A18 [AT1G11610] or CYP71B28 [AT1G13090] or CYP71B29 [AT1G13100] or CYP78A5 [AT1G13710] or CYP71A12 [AT2G30750] or CYP71A13 [AT2G30770] or LYC [AT3G10230] or CYP90D1 [AT3G13730] or CYP71B16 [AT3G26150] or CYP71B17 [AT3G26160] or CYP71B19 [AT3G26170] or CYP71B21 [AT3G26190] or CYP71B22 [AT3G26200] or CYP71B23 [AT3G26210] or CYP71B3 [AT3G26220] or CYP71B24 [AT3G26230] or CYP71B25 [AT3G26270] or CYP71B4 [AT3G26280] or CYP71B26 [AT3G26290] or CYP71B34 [AT3G26300] or CYP71B35 [AT3G26310] or CYP71B36 [AT3G26320] or PAD3 [AT3G26830] or BR6OX2 [AT3G30180] or CYP71B38 [AT3G44250] or BT2 [AT3G48360] or CYP76G1 [AT3G52970] or CYP71B5 [AT3G53280] or CYP71B30P [AT3G53290] or CYP71B31 [AT3G53300] or CYP94D2 [AT3G56630] or DES-1-LIKE [AT4G04930] or CYP71A19 [AT4G13290] or CYP71A20 [AT4G13310] or CYP705A2 [AT4G15350] or CYP705A3 [AT4G15360] or CYP82C4 [AT4G31940] or FAH1 [AT4G36220] or ROT3 [AT4G36380] or CYP81H1 [AT4G37310] or CYP81D5 [AT4G37320] or CYP81D4 [AT4G37330] or CYP81D3 [AT4G37340] or CYP81D2 [AT4G37360] or CYP81D8 [AT4G37370] or CYP81F3 [AT4G37400] or CYP81F4 [AT4G37410] or CYP91A2 [AT4G37430] or CYP84A4 [AT5G04330] or CYP77A9 [AT5G04630] or CYP77A4 [AT5G04660] or CPD [AT5G05690] or CYP78A7 [AT5G09970] or CYP86B1 [AT5G23190] or CYP71A15 [AT5G24950] or CYP71A14 [AT5G24960] or CYP71B11 [AT5G25120] or CYP71B12 [AT5G25130] or CYP71B13 [AT5G25140] or CYP71B14 [AT5G25180] or CYP81D1 [AT5G36220] or BR6OX1 [AT5G38970] or CYP71A16 [AT5G42590] or CYP96A4 [AT5G52320] or LUT2 [AT5G57030] or CYP81F2 [AT5G57220] or CYP71B10 [AT5G57260] or CYP86A1 [AT5G58860].
- Benzene-1,2,4-triol → 2-Hydroxy-1,4-benzoquinone in the cytosol. ketose-bisphosphate aldolase class-II family protein (EC 1.1.-.-), encoded by AT1G18270 or AT3G03330 or IBR1 [AT4G05530].
- 2-Hydroxy-1,4-benzoquinone → p-Benzoquinone + H2O_c in the cytosol. ketose-bisphosphate aldolase class-II family protein (EC 1.1.-.-), encoded by AT1G18270 or AT3G03330 or IBR1 [AT4G05530].
- 4-Nitrophenyl phosphate + H2O_c → 4-Nitrophenol + Orthophosphate_c in the cytosol. purple acid phosphatase, putative (EC 3.1.3.1), no gene assigned.

Genes: CYP78A8, CYP86A4, CYP77B1, CYP71A18, CYP71B28, CYP71B29, CYP78A5, CYP71A12, CYP71A13, LYC, CYP90D1, CYP71B16, CYP71B17, CYP71B19, CYP71B21, CYP71B22, CYP71B23, CYP71B3, CYP71B24, CYP71B25, CYP71B4, CYP71B26, CYP71B34, CYP71B35, CYP71B36, PAD3, BR6OX2, CYP71B38, BT2, CYP76G1, CYP71B5, CYP71B30P, CYP71B31, CYP94D2, DES-1-LIKE, CYP71A19, CYP71A20, CYP705A2, CYP705A3, CYP82C4, FAH1, ROT3, CYP81H1, CYP81D5, CYP81D4, CYP81D3, CYP81D2, CYP81D8, CYP81F3, CYP81F4, CYP91A2, CYP84A4, CYP77A9, CYP77A4, CPD, CYP78A7, CYP86B1, CYP71A15, CYP71A14, CYP71B11, CYP71B12, CYP71B13, CYP71B14, CYP81D1, BR6OX1, CYP71A16, CYP96A4, LUT2, CYP81F2, CYP71B10, CYP86A1, AT1G18270, AT3G03330, IBR1